Pathway figure: Landscape of Genetic Mutations in Appendiceal Cancers
Paper: Landscape of Genetic Mutations in Appendiceal Cancers. Marian Constantin, et al. Cancers (Basel). 2023 Jul;15(14). PMC10377024, F6
Candidate Homo sapiens genes, from OCR of the figure and alias matching: PIK3CA, PTEN, EGFR, EGF, ERBB2, FLT3, HGF

Caption: PI3K–PKB/AKT and JAK–STAT signaling pathways in cancer, pointing out the appendiceal cancer types in which PIK3CA, PTEN, and JAK3 genes are mutated (adapted from KEGG Pathways, 2020 [14])
